ATP6V0E1 (Homo sapiens): relations recorded in HumanCyc
These relations were computed from reaction records, so a cited paper may support only one of the underlying steps.

ATP6V0E1 catalyses a step that follows the step catalysed by AK1 [PMID 40615, 9572882, 9916796, 10888887, 11912132, 17662945 and 3 more]; AK2 [PMID 9572882, 9916796, 10888887, 18157129, 18632794, 19113919]; AK3 [PMID 9572882, 9916796, 10888887, 18157129, 18632794, 19113919]; AK4 [PMID 9572882, 9916796, 10888887, 18157129, 18632794, 19113919]; AK5 [PMID 9572882, 9916796, 10215863, 10888887, 18157129, 18632794 and 1 more]; AK7 [PMID 9572882, 9916796, 10888887, 18157129, 18632794, 19113919]; AK8 [PMID 9572882, 9916796, 10888887, 18157129, 18632794, 19113919]; DNM1 [PMID 9572882, 9916796, 10888887, 18157129, 18632794, 19113919]; DNM1L [PMID 9572882, 9916796, 10888887, 18157129, 18632794, 19113919]; DNM2 [PMID 9572882, 9916796, 10888887, 18157129, 18632794, 19113919]; DNM3 [PMID 9572882, 9916796, 10888887, 18157129, 18632794, 19113919]; GUK1 [PMID 177353, 211390, 6248551, 8663313, 9572882, 9916796 and 5 more]; LHPP [PMID 9572882, 9916796, 10888887, 18157129, 18632794, 19113919]; LSG1 [PMID 9572882, 9916796, 10888887, 18157129, 18632794, 19113919]; MTG1 [PMID 9572882, 9916796, 10888887, 18157129, 18632794, 19113919]; NADK [PMID 9572882, 9916796, 10888887, 11594753, 18157129, 18632794 and 1 more]; NAXD [PMID 9572882, 9916796, 10888887, 18157129, 18632794, 19113919 and 1 more]; NME1 [PMID 9572882, 9916796, 9924799, 10224039, 10888887, 12628346 and 3 more]; NME2 [PMID 9572882, 9916796, 9924799, 10224039, 10888887, 12628346 and 3 more]; NME2P1 [PMID 9572882, 9916796, 10888887, 18157129, 18632794, 19113919]; NME3 [PMID 9572882, 9916796, 10224039, 10888887, 12628346, 18157129 and 2 more]; NME4 [PMID 9098850, 9572882, 9916796, 10224039, 10888887, 12628346 and 3 more]; NME5 [PMID 9572882, 9916796, 10224039, 10888887, 12628346, 18157129 and 2 more]; NME6 [PMID 9572882, 9916796, 10224039, 10888887, 12628346, 18157129 and 2 more]; NME7 [PMID 9572882, 9916796, 10224039, 10888887, 12628346, 18157129 and 2 more].
ATP6V0E1 catalyses a step that follows the step catalysed by NOCT [PMID 9572882, 9916796, 10888887, 18157129, 18632794, 19113919 and 1 more]; NTPCR [PMID 9572882, 9916796, 10888887, 17291528, 18157129, 18632794 and 1 more]; PPA1 [PMID 9572882, 9916796, 10888887, 18157129, 18632794, 19113919]; PPA2 [PMID 9572882, 9916796, 10888887, 18157129, 18632794, 19113919]; PRUNE1 [PMID 9572882, 9916796, 10888887, 18157129, 18632794, 19113919].
ATP6V0E1 catalyses a step that precedes the step catalysed by ADCY1 [PMID 9572882, 9916796, 10888887, 18157129, 18632794, 19113919]; ADCY10 [PMID 9572882, 9916796, 10888887, 18157129, 18632794, 19113919]; ADCY2 [PMID 9572882, 9916796, 10888887, 18157129, 18632794, 19113919]; ADCY3 [PMID 9572882, 9916796, 10888887, 18157129, 18632794, 19113919]; ADCY4 [PMID 9572882, 9916796, 10888887, 18157129, 18632794, 19113919]; ADCY5 [PMID 9572882, 9916796, 10888887, 18157129, 18632794, 19113919]; ADCY6 [PMID 9572882, 9916796, 10888887, 18157129, 18632794, 19113919]; ADCY7 [PMID 9572882, 9916796, 10888887, 18157129, 18632794, 19113919]; ADCY8 [PMID 9572882, 9916796, 10888887, 18157129, 18632794, 19113919]; ADCY9 [PMID 9572882, 9916796, 10888887, 18157129, 18632794, 19113919]; CGAS [PMID 9572882, 9916796, 10888887, 18157129, 18632794, 19113919 and 1 more]; ENTPD1 [PMID 8529670, 8955160, 9572882, 9916796, 10888887, 18157129 and 2 more]; ENTPD3 [PMID 9572882, 9916796, 10888887, 18157129, 18632794, 19113919]; ENTPD8 [PMID 9572882, 9916796, 10888887, 18157129, 18632794, 19113919]; NADK [PMID 9572882, 9916796, 10888887, 11594753, 18157129, 18632794 and 1 more]; NME1 [PMID 9572882, 9916796, 9924799, 10224039, 10888887, 12628346 and 3 more]; NME2 [PMID 9572882, 9916796, 9924799, 10224039, 10888887, 12628346 and 3 more]; NME2P1 [PMID 9572882, 9916796, 10888887, 18157129, 18632794, 19113919]; NME3 [PMID 9572882, 9916796, 10224039, 10888887, 12628346, 18157129 and 2 more]; NME4 [PMID 9098850, 9572882, 9916796, 10224039, 10888887, 12628346 and 3 more]; NME5 [PMID 9572882, 9916796, 10224039, 10888887, 12628346, 18157129 and 2 more]; NME6 [PMID 9572882, 9916796, 10224039, 10888887, 12628346, 18157129 and 2 more]; NME7 [PMID 9572882, 9916796, 10224039, 10888887, 12628346, 18157129 and 2 more]; OAS1 [PMID 3753689, 9572882, 9916796, 10888887, 18157129, 18632794 and 1 more]; OAS2 [PMID 3350819, 9572882, 9916796, 10888887, 18157129, 18632794 and 1 more].
ATP6V0E1 catalyses a step that precedes the step catalysed by OAS3 [PMID 3350819, 9572882, 9880533, 9916796, 10888887, 18157129 and 2 more].